EC 4.4.1.39: C-phycoerythrin alpha-cysteine-82 phycoerythrobilin lyase (BRENDA)

Protein in Microchaete diplosiphon: Q6GZK3 [Biswas 2011]
Natural substrates and products in Microchaete diplosiphon: apo-[C-phycoerythrin alpha-subunit CpeA] + (3E)-phycoerythrobilin -> [C-phycoerythrin alpha-subunit CpeA]-Cys82-phycoerythrobilin [Biswas 2011]
Function in Microchaete diplosiphon: physiological function (CpeY is involved in biosynthesis of red-colored protein phycoerythrin. Subunit CpeY alone, but not CpeZ, can ligate phycoerythrobilin chromophores to phycoerythrin subunit CpeA, but the yield of CpeA-phycoerythrobilin is lower than achieved with subunits CpeY and CpeZ together. CpeY/CpeZ attach phycoerythrobilin at Cys82 of CpeA) [Biswas 2011]
Cloning in Microchaete diplosiphon: expression in Escherichia coli [Biswas 2011]

References:
[Biswas 2011] Biswas, A.; Boutaghou, M.; Alvey, R.; Kronfel, C.; Cole, R.; Bryant, D.; Schluchter, W. Characterization of the activities of the CpeY, CpeZ, and CpeS bilin lyases in phycoerythrin biosynthesis in Fremyella diplosiphon strain UTEX 481 (2011), J. Biol. Chem., 286, 35509-35521 .